SIK3: innate immunity interactions
Curated in InnateDB. Organism: Homo sapiens.

- SIK3 interacts with SMAD3 (physical association). tandem affinity purification, keratinocyte, keratinocyte cell line, PMID 18729074; affinity chromatography technology, PMID 18729074
- SMAD2 interacts with SIK3 (physical association). tandem affinity purification, keratinocyte, keratinocyte cell line, PMID 18729074; affinity chromatography technology, PMID 18729074